Causal activity model. Organism: Seneca Valley virus USA/SSV-001, Homo sapiens.

1. cysteine-type endopeptidase activity, enabled by Q155Z9 [direct assay: PMID 28566380]
   occurs in: cytoplasm [PMID 40793792]
   part of: symbiont-mediated suppression of host innate immune response [PMID 40793792]
   directly negatively regulates (-) step 2 (TRIM32 ubiquitin protein ligase activity) [direct assay: PMID 40793792]

2. ubiquitin protein ligase activity, enabled by TRIM32 [direct assay: PMID 40793792]
   input: Q155Z9 [PMID 40793792]
   occurs in: cytoplasm [PMID 40793792]
   part of: protein K48-linked ubiquitination (part of innate immune response) [PMID 40793792]
   directly negatively regulates (-) step 3 (Q155Z9 structural constituent of virion) [direct assay: PMID 40793792]

3. structural constituent of virion, enabled by Q155Z9 [direct assay: PMID 18940610]
   occurs in: virion component [PMID 18940610]
   part of: cytoplasmic icosahedral capsid assembly [PMID 18940610]

Gene products: Q155Z9, TRIM32

Model: Modulation of TRIM32 activity by Seneca virus Protease 3C (Human-Seneca virus)